Ortholog: thiohydroximate-O-sulfate sulfate/sulfur-lyase (nitrile-forming)
KEGG ortholog K26380
Symbol: NSP
EC: 4.8.1.5

## Reactions catalysed
- Indolyl-N-(sulfonatooxy)methanimidothioate <=> 3-Indoleacetonitrile + Sulfate + Sulfur (R13794)
- Phenyl-N-(sulfonatooxy)methanimidothioate <=> Phenylacetonitrile + Sulfate + Sulfur (R13795)
- N-(Sulfonatooxy)prop-2-enimidothioate <=> 3-Butenylnitrile + Sulfate + Sulfur (R13796)
- N-(Sulfonatooxy)alkanimidothioate <=> Nitrile + Sulfate + Sulfur (R13121)

## Pathways
- Glucosinolate biosynthesis (map00966)
- Biosynthesis of secondary metabolites (map01110)

## Functional classification
- Enzymes > 4. Lyases > 4.8  Nitrogen-oxygen lyases > 4.8.1  Hydro-lyases > 4.8.1.5  thiohydroximate-O-sulfate sulfate/sulfur-lyase (nitrile-forming)

## Genes in model organisms
- Arabidopsis thaliana (thale cress): NSP2, NSP3, NSP1, NSP4, NSP5

## References
- Kissen R and Bones AM. Nitrile-specifier proteins involved in glucosinolate hydrolysis in Arabidopsis thaliana. J Biol Chem 284:12057-70 (2009) doi:10.1074/jbc.M807500200
- Burow M et al. The genetic basis of constitutive and herbivore-induced ESP-independent nitrile formation in Arabidopsis. Plant Physiol 149:561-74 (2009) doi:10.1104/pp.108.130732
